Organism: Drosophila melanogaster

Components:
- UQCR-11 (UniProt A8Y535)
- di-mu-sulfido-diiron (CHEBI:190135)
- CYTB (Cytochrome b, UniProt P18935)
- UQCR-6.4 (UniProt Q500Y7)
- UQCR-C1 (UniProt Q9VFF0)
- RFeSP (Cytochrome b-c1 complex subunit Rieske, mitochondrial, UniProt Q9VQ29)
- Cyt-c1 (UniProt Q9VRL0)
- UQCR-C2 (UniProt Q9VV75)
- UQCR-Q (UniProt Q9VVH5)
- UQCR-14 (UniProt Q9VXI6)
- ox (Cytochrome b-c1 complex subunit 9, UniProt Q9XY35)

EC: 7.1.1.8
Rhea reactions: RHEA:11484
Evidence: biological system reconstruction evidence based on inference from background scientific knowledge used in manual assertion (ECO:0005547)
References: PMID 34551295, PMID 15693940

Complex: Mitochondrial respiratory chain complex III
Complex Portal accession: CPX-8730

Key role in aerobic respiration, in which mitochondrial enzymes accept electrons from electron carriers reduced in glycolysis and the tricarboxylic acid cycle. Ubiquinol-cytochrome c reductase pumps protons into the intermembrane space, creating an electrochemical gradient. This is achieved by oxidizing ubiquinol (ubihydroquinone) which reacts from the membrane phase, reducing cytochrome c in the intermembrane space, and using the free energy change to transport H+ ions across the membrane from the matrix to the inter membrane space. Quinol oxidation occurs in a bifurcated reaction, in which one electron is transferred to a high potential chain and the other to a low potential chain. The high potential chain, consisting of the iron sulfur protein, cyt c1 and cyt c2, transfers the first electron from quinol to an acceptor (cytochrome oxidase). The low potential chain consists of two cyt b hemes, which serve as a pathway through which electrons are transferred across the coupling membrane.

Gene Ontology: respiratory chain complex III (GO:0045275); mitochondrial electron transport, ubiquinol to cytochrome c (GO:0006122); ubiquinol-cytochrome-c reductase activity (GO:0008121)